Organism: Homo sapiens

Regulation collected from pathway and interaction resources:
CDK5 (Cyclin-dependent kinase 5) activates [this gene product] [REACH, RLIMS-P, SIGNOR, Sparser, TRIP; PMID 23668392, 24359609, 26376215, 26894912, 28809765, 29352128, 29467671, 17194758, 22451679, 23077056]
PRKCE (Protein kinase C epsilon type) activates [this gene product] [HPRD, HPRD-phos, KEGG, PhosphoPoint, PhosphoSite, REACH, SIGNOR, Sparser, iPTMnet; PMID 11884385, 14523239, 16996800, 18973552, 21480900, 21515378, 26171233, 31051220, 33180962]
SRC (Proto-oncogene tyrosine-protein kinase Src) activates [this gene product] [KEGG, NCI-PID, PhosphoSite, REACH, Sparser, TRIP, Wang, iPTMnet; PMID 16319926, 17582331, 20043876, 24494677, 24717323, 25970319, 30292787, 15084474]
CALM1 (Calmodulin-1) activates [this gene product] [HPRD, TRIP; PMID 12808128, 14699077, 19864432, 23109716]
CALM2 (Calmodulin-2) activates [this gene product] [TRIP; PMID 12808128, 14699077, 19864432, 23109716]
CALM3 (Calmodulin-3) activates [this gene product] [TRIP; PMID 12808128, 14699077, 19864432, 23109716]
PRKCA (Protein kinase C alpha type) acts on [this gene product] [HPRD, PhosphoSite, iPTMnet; PMID 18701070, 24920628, 31563651, 33027667]
TRPA1 (Transient receptor potential cation channel subfamily A member 1) acts on [this gene product] [REACH, TRIP; PMID 24275229, 20231274]
CNR1 (Cannabinoid receptor 1) inhibits [this gene product] [TRIP; PMID 23142606]
FAF1 (FAS-associated factor 1) inhibits [this gene product] [TRIP; PMID 16510717]
GABARAP (Gamma-aminobutyric acid receptor-associated protein) activates [this gene product] [TRIP; PMID 20179142]
KIF13B (Kinesin-like protein KIF13B) activates [this gene product] [TRIP; PMID 23077056]
NGF (Beta-nerve growth factor) acts on [this gene product] [CellTalkDB; PMID 17074976]
NTRK1 (High affinity nerve growth factor receptor) activates [this gene product] [TRIP; PMID 16319926]
PIRT (Phosphoinositide-interacting protein) activates [this gene product] [TRIP; PMID 18455988]
PRKACA (cAMP-dependent protein kinase catalytic subunit alpha) activates [this gene product] [HPRD, KEGG, PhosphoSite, TRIP, iPTMnet; PMID 12194871]
PRKCB (Protein kinase C beta type) activates [this gene product] [PhosphoSite, SIGNOR, iPTMnet; PMID 24920628]
PTPN6 (Tyrosine-protein phosphatase non-receptor type 6) inhibits [this gene product] [SIGNOR; PMID 25790452]
Signalling regulators without a cited paper, each activates [this gene product]: CAMK2A, NCOA1 [KEGG]; F2RL1, HRAS, KRAS, MAPK14, NRAS, NTF3, PIK3CA, PIK3R1 [Wang]
Signalling regulators without a cited paper, each acts on [this gene product]: PRKD1 [iPTMnet]
RUNX1 (Runt-related transcription factor 1) induces transcription of [this gene product] [ExTRI, NTNU.Curated; PMID 22216140, 23018770]
CEBPB (CCAAT/enhancer-binding protein beta) induces transcription of [this gene product] [ExTRI, NTNU.Curated; PMID 23018770]
HSF1 (Heat shock factor protein 1) induces transcription of [this gene product] [ExTRI, NTNU.Curated; PMID 22427437]
SP1 (Transcription factor Sp1) induces transcription of [this gene product] [ExTRI, NTNU.Curated; PMID 21645329]
SP4 (Transcription factor Sp4) induces transcription of [this gene product] [ExTRI, NTNU.Curated; PMID 21645329]
5281969 acts on [this gene product] [Guide2Pharma; PMID 12761211]
Small molecules without a cited paper, each acts on [this gene product]: 2733335 [CancerDrugsDB]
Phosphorylation at Thr145 by PRKCE [HPRD, KEA, SIGNOR; PMID 14523239]
Phosphorylation at Tyr200 by SRC [NCI-PID, PhosphoSite, REACH, Sparser; PMID 16319926, 17582331, 24494677, 24717323, 25970319, 30292787]
Phosphorylation at Ser502 by PRKCE [HPRD, KEA, PhosphoSite, REACH, SIGNOR, Sparser; PMID 11884385, 14523239, 18973552, 31051220, 33180962]; PRKACA [HPRD, PhosphoSite]; PRKCA [HPRD, PhosphoSite]
Phosphorylation at Thr705 by PRKCE [HPRD, KEA, PhosphoSite, SIGNOR, Sparser; PMID 14523239, 33180962]; PRKCB [PhosphoSite, SIGNOR; PMID 24920628]
Phosphorylation at Ser775 by PRKCE [HPRD, KEA, PhosphoSite, SIGNOR; PMID 14523239]
Phosphorylation at Ser801 by PRKCE [HPRD, KEA, PhosphoSite, REACH, SIGNOR, Sparser; PMID 11884385, 14523239, 16996800, 18973552, 21480900, 21515378, 26171233, 31051220]; PRKCA [HPRD, PhosphoSite]
Phosphorylation at Ser821 by PRKCE [HPRD, KEA, SIGNOR; PMID 14523239]
Binding partners, no direction known: SNAPIN [Lit-BM-17, TRIP; PMID 15066994]; [this gene product] [HINT, HPRD; PMID 32133998, 37117175, 11358970]; TRPV2 [HPRD, TRIP; PMID 16115206, 16237318]

Intercellular roles and location: extracellular, intracellular, ion channel, peripheral, plasma membrane, receptor, transmembrane, transporter

Target: TRPV1
Identifier: Q8NER1
Protein name: Transient receptor potential cation channel subfamily V member 1